PTPN7: innate immunity interactions
Curated in InnateDB. Organism: Homo sapiens.

APP interacts with PTPN7 (physical association). protein array, PMID 21832049
MAPK1 interacts with PTPN7 (physical association). pull down, lymphocyte, PMID 10206983; anti bait coimmunoprecipitation, lymphocyte, PMID 10206983; protein kinase assay, PMID 10206983; pull down, leukemia cell line, PMID 10702794; anti tag coimmunoprecipitation, leukemia cell line, PMID 10702794; affinity chromatography technology, PMID 10206983; affinity chromatography technology, PMID 10702794; anti tag coimmunoprecipitation, PMID 10415025; pull down, PMID 10415025; anti tag coimmunoprecipitation, PMID 12592337; proximity ligation assay, PMID 25241761
MAPK1 interacts with PTPN7 (physical association; MAPK1 as enzyme, PTPN7 as enzyme target). pull down, lymphocyte, PMID 10206983; anti bait coimmunoprecipitation, lymphocyte, PMID 10206983; protein kinase assay, PMID 10206983; pull down, leukemia cell line, PMID 10702794; anti tag coimmunoprecipitation, leukemia cell line, PMID 10702794; affinity chromatography technology, PMID 10206983; affinity chromatography technology, PMID 10702794; anti tag coimmunoprecipitation, PMID 10415025; pull down, PMID 10415025; anti tag coimmunoprecipitation, PMID 12592337; proximity ligation assay, PMID 25241761
MAPK14 interacts with PTPN7 (physical association). anti bait coimmunoprecipitation, lymphocyte, PMID 10206983; anti tag coimmunoprecipitation, PMID 10415025; proximity ligation assay, PMID 25241761
PTPN7 interacts with Mapk1 (physical association). pull down, fibroblast, PMID 10702794
Phosphorylation of Mapk1 by PTPN7 (dephosphorylation reaction; PTPN7 as enzyme, Mapk1 as enzyme target). phosphatase assay, PMID 10702794
Phosphorylation of MAPK3 by PTPN7 (dephosphorylation reaction; PTPN7 as enzyme, MAPK3 as enzyme target). phosphatase assay, PMID 10206983